Data on one enzyme class from the literature (BRENDA) (part 1 of 28)

Enzyme: EC 2.7.11.1: non-specific serine/threonine protein kinase.
Protein in Homo sapiens: PDPK1 (O15530) [Boeckmann 2003]; CSNK2A1 (P68400), TP53RK (Q96S44), PAK5 (Q9P286) [Deloukas 2001]; LIMK1 (P53667) [Edwards 1999, Frangiskakis 1996, Mizuno 1994, Osborne 1996]; CHEK2 (O96017), CSNK1E (P49674) [Dunham 1999]; SGK1 (O00141) [Gamper 2002, Brunet 2001, Lang 2000, Kobayashi 1999a, Kobayashi 1999b, Waldegger 1998, Waldegger 1997]; AKT1 (P31749) [Conus 2002, Matsubara 2001, Delcommenne 1998, Alessi 1996, Coffer 1992, Jones 1991a, Coffer 1991, Akita 2008, Gocher 2017]; AKT3 (Q9Y243) [Wiemann 2001, Brodbeck 2001, Nakatani 1999, Masure 1999, Brodbeck 1999]; RPS6KB1 (P23443) [Grove 1991, Ragan 2008]; AKT2 (P31751) [Cheng 1992, Jones 1991b]; RPS6KA3 (P51812) [Abidi 1999, Jacquot 1998, Trivier 1996, Bjorbaek 1995]; RPS6KA3 (P51812), RPS6KA2 (Q15349), RPS6KA1 (Q15418) [Moller 1994]; PRKX (P51817) [Klink 1995]; DMPK (Q09013) [Mahadevan 1993, Jansen 1992, Gennarelli 1995, Sasagawa 1994, Shaw 1993, Fu 1993, Fu 1992, Brook 1992]; RPS6KA2 (Q15349) [Zhao 1995]; RPS6KB2 (Q9UBS0) [Lee-Fruman 1999, Saitoh 1998, Gout 1998]; RPS6KA6 (Q9UK32) [Yntema 1999]; PSKH1 (P11801) [Brede 2000, Hanks 1987]; CHEK1 (O14757) [Semba 2000, Sanchez 1997, Flaggs 1997]; CASK (O14936) [Stevenson 2000, Daniels 1998, Cohen 1998]; DCLK1 (O15075) [Sossey-Alaoui 1999, Matsumoto 1999, Omori 1998, Nagase 1997]; ULK1 (O75385) [Okazaki 2000, Kuroyanagi 1998]; STK17B (O94768), STK17A (Q9UEE5) [Sanjo 1998]; CHEK2 (O96017) [Brown 1999, Blasina 1999, Bell 1999, Matsuoka 1998]; MAPKAPK2 (P49137) [Zu 1994, Stokoe 1993]; DAPK1 (P53355) [Deiss 1995]; PRKAA1 (Q13131) [Stapleton 1996]; PRKAA2 (P54646) [Beri 1994, Aguan 1994]; STK11 (Q15831) [Westerman 1999, Nakagawa 1998, Jenne 1998, Hemminki 1998, Bignell 1998, Yoo 2008]; CSNK1A1 (P48729), CSNK1E (P49674) [Fish 1995]; CSNK1A1 (P48729) [Tapia 1994]; CSNK1D (P48730) [Kusuda 1996, Greer 2014b, Meng 2019, Karthikeyan 2017]; CSNK1G2 (P78368) [Kitabayashi 1997]; CSNK1G1 (Q9HCP0) [Kusuda 2000]; CSNK1G3 (Q9Y6M4) [Kusuda 1998]; CSNK2A1 (P68400) [Devilat 1993, Litchfield 1990, Meisner 1989, ole-MoiYoi 1993, Majumdar 2017]; CSNK2A2 (P19784), CSNK2A1 (P68400) (CSNK2A2 (P19784): alphaย-chain; CSNK2A1 (P68400): alpha-chain) [Lozeman 1990]; PAK3 (O75914) [Allen 1998]; STK39 (Q9UEW8) [Johnston 2000]; PAK4 (O96013) [Abo 1998]; PAK1 (Q13153) [Brown 1996, Sells 1997, Biondi 2003]; PAK2 (Q13177) [Benner 1995, Martin 1995a, Martin 1995b]; PRP4K (Q13523) [Kojima 2001b, Nagase 1998, Gross 1997]; SRPK3 (Q9UPE1) [Grunau 2000]; HIPK2 (Q9H2X6) [Wang 2001a, Li 2000]

References:
[Boeckmann 2003] Boeckmann, B.; Bairoch, A.; Apweiler, R.; Blatter, M.C.; Estreicher, A.; Gasteiger, E.; Martin M.J.; Michoud, K.; O'Donovan, C.; Phan, I.; Pilbout, S.; Schneider, M. The SWISS-PROT protein knowledgebase and its supplement TrEMBL (2003), Nucleic Acids Res., 31, 365-370.
[Deloukas 2001] Deloukas, P.; Matthews, L.H.; Ashurst, J.; Burton, J.; Gilbert, J.G.; et al. The DNA sequence and comparative analysis of human chromosome 20 (2001), Nature, 414, 865-871.
[Edwards 1999] Edwards, D.C.; Gill, G.N. Structural features of LIM kinase that control effects on the actin cytoskeleton (1999), J. Biol. Chem., 274, 11352-11361.
[Frangiskakis 1996] Frangiskakis, J.M.; Ewart, A.K.; Morris, C.A.; Mervis, C.B.; Bertrand, J.; Robinson, B.F.; Klein, B.P.; Ensing, G.J.; Everett, L.A.; Green, E.D.; Proschel, C.; Gutowski, N.J.; Noble, M.; Atkinson, D.L.; Odelberg, S.J.; Keating, M.T. LIM-kinase1 hemizygosity implicated in impaired visuospatial constructive cognition (1996), Cell, 86, 59-69.
[Mizuno 1994] Mizuno, K.; Okano, I.; Ohashi, K.; Nunoue, K.; Kuma, K.; Miyata, T.; Nakamura, T. Identification of a human cDNA encoding a novel protein kinase with two repeats of the LIM/double zinc finger motif (1994), Oncogene, 9, 1605-1612.
[Osborne 1996] Osborne, L.R.; Martindale, D.; Scherer, S.W.; Shi, X.M.; Huizenga, J.; Heng, H.H.; Costa, T.; Pober, B.; Lew, L.; Brinkman, J.; Rommens, J.; Koop, B.; Tsui, L.C. Identification of genes from a 500-kb region at 7q11.23 that is commonly deleted in Williams syndrome patients (1996), Genomics, 36, 328-336.
[Dunham 1999] Dunham, I.; Shimizu, N.; Roe, B.A.; Chissoe, S.; Hunt, A.R.; Collins, J.E.; Bruskiewich, R.; Beare, D.M.; Clamp, M.; Smink, L.J.; Ainscough, R.; Almeida, J.P.; Babbage, A.; Bagguley, C.; Bailey, J.; Barlow, K.; Bates, K.N.; Beasley, O.; Bird, C.P.; Blakey, S.; Bridgeman, A.M.; Buck, D.; Burgess, J.; Burrill, W.D.; O'Brien, K.P.; et al. The DNA sequence of human chromosome 22 (1999), Nature, 402, 489-495.
[Gamper 2002] Gamper, N.; Fillon, S.; Feng, Y.; Friedrich, B.; Lang, P.A.; Henke, G.; Huber, S.M.; Kobayashi, T.; Cohen, P.; Lang, F. K(+) channel activation by all three isoforms of serum- and glucocorticoid-dependent protein kinase SGK (2002), Pflugers Arch., 445, 60-66.
[Conus 2002] Conus, N.M.; Hannan, K.M.; Cristiano, B.E.; Hemmings, B.A.; Pearson, R.B. Direct identification of tyrosine 474 as a regulatory phosphorylation site for the Akt protein kinase (2002), J. Biol. Chem., 277, 38021-38028.
[Wiemann 2001] Wiemann, S.; Weil, B.; Wellenreuther, R.; et al Toward a catalog of human genes and proteins: sequencing and analysis of 500 novel complete protein coding human cDNAs (2001), Genome Res., 11, 422-435.
[Matsubara 2001] Matsubara, A.; Wasson, J.C.; Donelan, S.S.; Welling, C.M.; Glaser, B.; Permutt, M.A. Isolation and characterization of the human AKT1 gene, identification of 13 single nucleotide polymorphisms (SNPs), and their lack of association with Type II diabetes (2001), Diabetologia, 44, 910-913.
[Brunet 2001] Brunet, A.; Park, J.; Tran, H.; Hu, L.S.; Hemmings, B.A.; Greenberg, M.E. Protein kinase SGK mediates survival signals by phosphorylating the forkhead transcription factor FKHRL1 (FOXO3a) (2001), Mol. Cell. Biol., 21, 952-965.
[Lang 2000] Lang, F.; Klingel, K.; Wagner, C.A.; et al Deranged transcriptional regulation of cell-volume-sensitive kinase hSGK in diabetic nephropathy (2000), Proc. Natl. Acad. Sci. USA, 97, 8157-8162.
[Kobayashi 1999a] Kobayashi, T.; Cohen, P. Activation of serum- and glucocorticoid-regulated protein kinase by agonists that activate phosphatidylinositide 3-kinase is mediated by 3-phosphoinositide-dependent protein kinase-1 (PDK1) and PDK2 (1999), Biochem. J., 339, 319-328.
[Kobayashi 1999b] Kobayashi, T.; Deak, M.; Morrice, N.; Cohen, P. Characterization of the structure and regulation of two novel isoforms of serum- and glucocorticoid-induced protein kinase (1999), Biochem. J., 344, 189-197.
[Waldegger 1998] Waldegger, S.; Erdel, M.; Nagl, U.O.; Barth, P.; Raber, G.; Steuer, S.; Utermann, G.; Paulmichl, M.; Lang, F. Genomic organization and chromosomal localization of the human SGK protein kinase gene (1998), Genomics, 51, 299-302.
[Waldegger 1997] Waldegger, S.; Barth, P.; Raber, G.; Lang, F. Cloning and characterization of a putative human serine/threonine protein kinase transcriptionally modified during anisotonic and isotonic alterations of cell volume (1997), Proc. Natl. Acad. Sci. USA, 94, 4440-4445.
[Delcommenne 1998] Delcommenne, M.; Tan, C.; Gray, V.; Rue, L.; Woodgett, J.; Dedhar, S. Phosphoinositide-3-OH kinase-dependent regulation of glycogen synthase kinase 3 and protein kinase B/AKT by the integrin-linked kinase (1998), Proc. Natl. Acad. Sci. USA, 95, 11211-11216.
[Alessi 1996] Alessi, D.R.; Andjelkovic, M.; Caudwell, B.; Cron, P.; Morrice, N.; Cohen, P.; Hemmings, B.A. Mechanism of activation of protein kinase B by insulin and IGF-1 (1996), EMBO J., 15, 6541-6551.
[Coffer 1992] Coffer, P.J.; Woodgett, J.R. Molecular cloning and characterisation of a novel putative protein-serine kinase related to the cAMP-dependent and protein kinase C families (1992), Eur. J. Biochem., 205, 1217.
[Jones 1991a] Jones, P.F.; Jakubowicz, T.; Pitossi, F.J.; Maurer, F.; Hemmings, B.A. Molecular cloning and identification of a serine/threonine protein kinase of the second-messenger subfamily (1991), Proc. Natl. Acad. Sci. USA, 88, 4171-4175.
[Coffer 1991] Coffer, P.J.; Woodgett, J.R. Molecular cloning and characterisation of a novel putative protein-serine kinase related to the cAMP-dependent and protein kinase C families (1991), Eur. J. Biochem., 201, 475-481.
[Brodbeck 2001] Brodbeck, D.; Hill, M.M.; Hemmings, B.A. Two splice variants of protein kinase B gamma have different regulatory capacity depending on the presence or absence of the regulatory phosphorylation site serine 472 in the carboxyl-terminal hydrophobic domain (2001), J. Biol. Chem., 276, 29550-29558.
[Nakatani 1999] Nakatani, K.; Sakaue, H.; Thompson, D.A.; Weigel, R.J.; Roth, R.A. Identification of a human Akt3 (protein kinase B gamma) which contains the regulatory serine phosphorylation site (1999), Biochem. Biophys. Res. Commun., 257, 906-910.
[Masure 1999] Masure, S.; Haefner, B.; Wesselink, J.J.; Hoefnagel, E.; Mortier, E.; Verhasselt, P.; Tuytelaars, A.; Gordon, R.; Richardson, A. Molecular cloning, expression and characterization of the human serine/threonine kinase Akt-3 (1999), Eur. J. Biochem., 265, 353-360.
[Brodbeck 1999] Brodbeck, D.; Cron, P.; Hemmings, B.A. A human protein kinase Bgamma with regulatory phosphorylation sites in the activation loop and in the C-terminal hydrophobic domain (1999), J. Biol. Chem., 274, 9133-9136.
[Grove 1991] Grove, J.R.; Banerjee, P.; Balasubramanyam, A.; Coffer, P.J.; Price, D.J.; Avruch, J.; Woodgett, J.R. Cloning and expression of two human p70 S6 kinase polypeptides differing only at their amino termini (1991), Mol. Cell. Biol., 11, 5541-5550.
[Cheng 1992] Cheng, J.Q.; Godwin, A.K.; Bellacosa, A.; Taguchi, T.; Franke, T.F.; Hamilton, T.C.; Tsichlis, P.N.; Testa, J.R. AKT2, a putative oncogene encoding a member of a subfamily of protein-serine/threonine kinases, is amplified in human ovarian carcinomas (1992), Proc. Natl. Acad. Sci. USA, 89, 9267-9271.
[Jones 1991b] Jones, P.F.; Jakubowicz, T.; Hemmings, B.A. Molecular cloning of a second form of rac protein kinase (1991), Cell Regul., 2, 1001-1009.
[Abidi 1999] Abidi, F.; Jacquot, S.; Lassiter, C.; Trivier, E.; Hanauer, A.; Schwartz, C.E. Novel mutations in Rsk-2, the gene for Coffin-Lowry syndrome (CLS) (1999), Eur. J. Hum. Genet., 7, 20-26.
[Jacquot 1998] Jacquot, S.; Merienne, K.; De Cesare, D.; Pannetier, S.; Mandel, J.L.; Sassone-Corsi, P.; Hanauer, A. Mutation analysis of the RSK2 gene in Coffin-Lowry patients: extensive allelic heterogeneity and a high rate of de novo mutations (1998), Am. J. Hum. Genet., 63, 1631-1640.
[Trivier 1996] Trivier, E.; De Cesare, D.; Jacquot, S.; Pannetier, S.; Zackai, E.; Young, I.; Mandel, J.L.; Sassone-Corsi, P.; Hanauer, A. Mutations in the kinase Rsk-2 associated with Coffin-Lowry syndrome (1996), Nature, 384, 567-570.
[Bjorbaek 1995] Bjorbaek, C.; Vik, T.A.; Echwald, S.M.; et al. Cloning of a human insulin-stimulated protein kinase (ISPK-1) gene and analysis of coding regions and mRNA levels of the ISPK-1 and the protein phosphatase-1 genes in muscle from NIDDM patients (1995), Diabetes, 44, 90-97.
[Moller 1994] Moller, D.E.; Xia, C.H.; Tang, W.; Zhu, A.X.; Jakubowski, M. Human rsk isoforms: cloning and characterization of tissue-specific expression (1994), Am. J. Physiol., 266, C351-359.
[Klink 1995] Klink, A.; Schiebel, K.; Winkelmann, M.; et al. The human protein kinase gene PKX1 on Xp22.3 displays Xp/Yp homology and is a site of chromosomal instability (1995), Hum. Mol. Genet., 4, 869-878.
[Mahadevan 1993] Mahadevan, M.S.; Amemiya, C.; Jansen, G.; Sabourin, L.; Baird, S.; Neville, C.E.; Wormskamp, N.; Segers, B.; Batzer, M.; Lamerdin, J.; et al. Structure and genomic sequence of the myotonic dystrophy (DM kinase) gene (1993), Hum. Mol. Genet., 2, 299-304.
[Jansen 1992] Jansen, G.; Mahadevan, M.; Amemiya, C.; Wormskamp, N.; Segers, B.; Hendriks, W.; O'Hoy, K.; Baird, S.; Sabourin, L.; Lennon, G.; et al. Characterization of the myotonic dystrophy region predicts multiple protein isoform-encoding mRNAs (1992), Nat. Genet., 1, 261-266.
[Gennarelli 1995] Gennarelli, M.; Lucarelli, M.; Zelano, G.; Pizzuti, A.; Novelli, G.; Dallapiccola, B. Different expression of the myotonin protein kinase gene in discrete areas of human brain (1995), Biochem. Biophys. Res. Commun., 216, 489-494.
[Sasagawa 1994] Sasagawa, N.; Sorimachi, H.; Maruyama, K.; Arahata, K.; Ishiura, S.; Suzuki, K. Expression of a novel human myotonin protein kinase (MtPK) cDNA clone which encodes a protein with a thymopoietin-like domain in COS cells (1994), FEBS Lett., 351, 22-26.
[Shaw 1993] Shaw, D.J.; McCurrach, M.; Rundle, S.A.; Harley, H.G.; Crow, S.R.; Sohn, R.; Thirion, J.P.; Hamshere, M.G.; Buckler, A.J.; Harper, P.S.; et al. Genomic organization and transcriptional units at the myotonic dystrophy locus (1993), Genomics, 18, 673-679.
[Fu 1993] Fu, Y.H.; Friedman, D.L.; Richards, S.; Pearlman, J.A.; Gibbs, R.A.; Pizzuti, A.; Ashizawa, T.; Perryman, M.B.; Scarlato, G.; Fenwick, R.G., Jr.; et al. Decreased expression of myotonin-protein kinase messenger RNA and protein in adult form of myotonic dystrophy (1993), Science, 260, 235-238.
[Fu 1992] Fu, Y.H.; Pizzuti, A.; Fenwick, R.G., Jr.; King, J.; Rajnarayan, S.; Dunne, P.W.; Dubel, J.; Nasser, G.A.; Ashizawa, T.; de Jong, P.; et al. An unstable triplet repeat in a gene related to myotonic muscular dystrophy (1992), Science, 255, 1256-1258.
[Brook 1992] Brook, J.D.; McCurrach, M.E.; Harley, H.G.; Buckler, A.J.; Church, D.; Aburatani, H.; Hunter, K.; Stanton, V.P.; Thirion, J.P.; Hudson, T.; et al. Molecular basis of myotonic dystrophy: expansion of a trinucleotide (CTG) repeat at the 3' end of a transcript encoding a protein kinase family member (1992), Cell, 68, 799-808.
[Zhao 1995] Zhao, Y.; Bjorbaek, C.; Weremowicz, S.; Morton, C.C.; Moller, D.E. RSK3 encodes a novel pp90rsk isoform with a unique N-terminal sequence: growth factor-stimulated kinase function and nuclear translocation (1995), Mol. Cell. Biol., 15, 4353-4363.
[Lee-Fruman 1999] Lee-Fruman, K.K.; Kuo, C.J.; Lippincott, J.; Terada, N.; Blenis, J. Characterization of S6K2, a novel kinase homologous to S6K1 (1999), Oncogene, 18, 5108-5114.
[Saitoh 1998] Saitoh, M.; ten Dijke, P.; Miyazono, K.; Ichijo, H. Cloning and characterization of p70(S6K beta) defines a novel family of p70 S6 kinases (1998), Biochem. Biophys. Res. Commun., 253, 470-476.
[Gout 1998] Gout, I.; Minami, T.; Hara, K.; Tsujishita, Y.; Filonenko, V.; Waterfield, M.D.; Yonezawa, K. Molecular cloning and characterization of a novel p70 S6 kinase, p70 S6 kinase beta containing a proline-rich region (1998), J. Biol. Chem., 273, 30061-30064.
[Yntema 1999] Yntema, H.G.; van den Helm, B.; Kissing, J.; et al. A novel ribosomal S6-kinase (RSK4; RPS6KA6) is commonly deleted in patients with complex X-linked mental retardation (1999), Genomics, 62, 332-343.
[Brede 2000] Brede, G.; Solheim, J.; Troen, G.; Prydz, H. Characterization of PSKH1, a novel human protein serine kinase with centrosomal, golgi, and nuclear localization (2000), Genomics, 70, 82-92.
[Hanks 1987] Hanks, S.K. Homology probing: identification of cDNA clones encoding members of the protein-serine kinase family (1987), Proc. Natl. Acad. Sci. USA, 84, 388-392.
[Semba 2000] Semba, S.; Ouyang, H.; Han, S.Y.; Kato, Y.; Horii, A. Analysis of the candidate target genes for mutation in microsatellite instability-positive cancers of the colorectum, stomach, and endometrium (2000), Int. J. Oncol., 16, 731-737.
[Sanchez 1997] Sanchez, Y.; Wong, C.; Thoma, R.S.; Richman, R.; Wu, Z.; Piwnica-Worms, H.; Elledge, S.J. Conservation of the Chk1 checkpoint pathway in mammals: linkage of DNA damage to Cdk regulation through Cdc25 (1997), Science, 277, 1497-1501.
[Flaggs 1997] Flaggs, G.; Plug, A.W.; Dunks, K.M.; Mundt, K.E.; Ford, J.C.; Quiggle, M.R.; Taylor, E.M.; Westphal, C.H.; Ashley, T.; Hoekstra, M.F.; Carr, A.M. Atm-dependent interactions of a mammalian chk1 homolog with meiotic chromosomes (1997), Curr. Biol., 7, 977-986.
[Stevenson 2000] Stevenson, D.; Laverty, H.G.; Wenwieser, S.; Douglas, M.; Wilson, J.B. Mapping and expression analysis of the human CASK gene (2000), Mamm. Genome, 11, 934-937.
[Daniels 1998] Daniels, D.L.; Cohen, A.R.; Anderson, J.M.; Brunger, A.T. Crystal structure of the hCASK PDZ domain reveals the structural basis of class II PDZ domain target recognition (1998), Nat. Struct. Biol., 5, 317-325.
[Cohen 1998] Cohen, A.R.; Woods, D.F.; Marfatia, S.M.; Walther, Z.; Chishti, A.H.; Anderson, J.M.; Wood, D.F. Human CASK/LIN-2 binds syndecan-2 and protein 4.1 and localizes to the basolateral membrane of epithelial cells (1998), J. Cell Biol., 142, 129-138.
[Sossey-Alaoui 1999] Sossey-Alaoui, K.; Srivastava, A.K. DCAMKL1, a brain-specific transmembrane protein on 13q12.3 that is similar to doublecortin (DCX) (1999), Genomics, 56, 121-126.
[Matsumoto 1999] Matsumoto, N.; Pilz, D.T.; Ledbetter, D.H. Genomic structure, chromosomal mapping, and expression pattern of human DCAMKL1 (KIAA0369), a homologue of DCX (XLIS) (1999), Genomics, 56, 179-183.
[Omori 1998] Omori, Y.; Suzuki, M.; Ozaki, K.; Harada, Y.; Nakamura, Y.; Takahashi, E.; Fujiwara, T. Expression and chromosomal localization of KIAA0369, a putative kinase structurally related to Doublecortin (1998), J. Hum. Genet., 43, 169-177.
[Nagase 1997] Nagase, T.; Ishikawa, K.; Nakajima, D.; Ohira, M.; Seki, N.; Miyajima, N.; Tanaka, A.; Kotani, H.; Nomura, N.; Ohara, O. Prediction of the coding sequences of unidentified human genes. VII. The complete sequences of 100 new cDNA clones from brain which can code for large proteins in vitro (1997), DNA Res., 4, 141-150.
[Okazaki 2000] Okazaki, N.; Yan, J.; Yuasa, S.; Ueno, T.; Kominami, E.; Masuho, Y.; Koga, H.; Muramatsu, M. Interaction of the Unc-51-like kinase and microtubule-associated protein light chain 3 related proteins in the brain: possible role of vesicular transport in axonal elongation (2000), Brain Res. Mol. Brain Res., 85, 1-12.
[Kuroyanagi 1998] Kuroyanagi, H.; Yan, J.; Seki, N.; Yamanouchi, Y.; Suzuki, Y.; Takano, T.; Muramatsu, M.; Shirasawa, T. Human ULK1, a novel serine/threonine kinase related to UNC-51 kinase of Caenorhabditis elegans: cDNA cloning, expression, and chromosomal assignment (1998), Genomics, 51, 76-85.
[Sanjo 1998] Sanjo, H.; Kawai, T.; Akira, S. DRAKs, novel serine/threonine kinases related to death-associated protein kinase that trigger apoptosis (1998), J. Biol. Chem., 273, 29066-29071.
[Brown 1999] Brown, A.L.; Lee, C.H.; Schwarz, J.K.; Mitiku, N.; Piwnica-Worms, H.; Chung, J.H. A human Cds1-related kinase that functions downstream of ATM protein in the cellular response to DNA damage (1999), Proc. Natl. Acad. Sci. USA, 96, 3745-3750.
[Blasina 1999] Blasina, A.; de Weyer, I.V.; Laus, M.C.; Luyten, W.H.; Parker, A.E.; McGowan, C.H. A human homologue of the checkpoint kinase Cds1 directly inhibits Cdc25 phosphatase (1999), Curr. Biol., 9, 1-10.
[Bell 1999] Bell, D.W.; Varley, J.M.; Szydlo, T.E.; Kang, D.H.; Wahrer, D.C.; Shannon, K.E.; Lubratovich, M.; Verselis, S.J.; Isselbacher, K.J.; Fraumeni, J.F.; Birch, J.M.; Li, F.P.; Garber, J.E.; Haber, D.A. Heterozygous germ line hCHK2 mutations in Li-Fraumeni syndrome (1999), Science, 286, 2528-2531.
[Matsuoka 1998] Matsuoka, S.; Huang, M.; Elledge, S.J. Linkage of ATM to cell cycle regulation by the Chk2 protein kinase (1998), Science, 282, 1893-1897.
[Zu 1994] Zu, Y.L.; Wu, F.; Gilchrist, A.; Ai, Y.; Labadia, M.E.; Huang, C.K. The primary structure of a human MAP kinase activated protein kinase 2 (1994), Biochem. Biophys. Res. Commun., 200, 1118-1124.
[Stokoe 1993] Stokoe, D.; Caudwell, B.; Cohen, P.T.; Cohen, P. The substrate specificity and structure of mitogen-activated protein (MAP) kinase-activated protein kinase-2 (1993), Biochem. J., 296, 843-849.
[Deiss 1995] Deiss, L.P.; Feinstein, E.; Berissi, H.; Cohen, O.; Kimchi, A. Identification of a novel serine/threonine kinase and a novel 15-kD protein as potential mediators of the gamma interferon-induced cell death (1995), Genes Dev., 9, 15-30.
[Stapleton 1996] Stapleton, D.; Mitchelhill, K.I.; Gao, G.; Widmer, J.; Michell, B.J.; Teh, T.; House, C.M.; Fernandez, C.S.; Cox, T.; Witters, L.A.; Kemp, B.E. Mammalian AMP-activated protein kinase subfamily (1996), J. Biol. Chem., 271, 611-614.
[Beri 1994] Beri, R.K.; Marley, A.E.; See, C.G.; Sopwith, W.F.; Aguan, K.; Carling, D.; Scott, J.; Carey, F. Molecular cloning, expression and chromosomal localisation of human AMP-activated protein kinase (1994), FEBS Lett., 356, 117-121.
[Aguan 1994] Aguan, K.; Scott, J.; See, C.G.; Sarkar, N.H. Characterization and chromosomal localization of the human homologue of a rat AMP-activated protein kinase-encoding gene: a major regulator of lipid metabolism in mammals (1994), Gene, 149, 345-350.
[Westerman 1999] Westerman, A.M.; Entius, M.M.; Boor, P.P.; Koole, R.; de Baar, E.; Offerhaus, G.J.; Lubinski, J.; Lindhout, D.; Halley, D.J.; de Rooij, F.W.; Wilson, J.H. Novel mutations in the LKB1/STK11 gene in Dutch Peutz-Jeghers families (1999), Hum. Mutat., 13, 476-481.
[Nakagawa 1998] Nakagawa, H.; Koyama, K.; Miyoshi, Y.; Ando, H.; Baba, S.; Watatani, M.; Yasutomi, M.; Matsuura, N.; Monden, M.; Nakamura, Y. Nine novel germline mutations of STK11 in ten families with Peutz-Jeghers syndrome (1998), Hum. Genet., 103, 168-172.
[Jenne 1998] Jenne, D.E.; Reimann, H.; Nezu, J.; Friedel, W.; Loff, S.; Jeschke, R.; Muller, O.; Back, W.; Zimmer, M. Peutz-Jeghers syndrome is caused by mutations in a novel serine threonine kinase (1998), Nat. Genet., 18, 38-43.
[Hemminki 1998] Hemminki, A.; Markie, D.; Tomlinson, I.; et al. A serine/threonine kinase gene defective in Peutz-Jeghers syndrome (1998), Nature, 391, 184-187.
[Bignell 1998] Bignell, G.R.; Barfoot, R.; Seal, S.; Collins, N.; Warren, W.; Stratton, M.R. Low frequency of somatic mutations in the LKB1/Peutz-Jeghers syndrome gene in sporadic breast cancer (1998), Cancer Res., 58, 1384-1386.
[Fish 1995] Fish, K.J.; Cegielska, A.; Getman, M.E.; Landes, G.M.; Virshup, D.M. Isolation and characterization of human casein kinase I epsilon (CKI), a novel member of the CKI gene family (1995), J. Biol. Chem., 270, 14875-14883.
[Tapia 1994] Tapia, C.; Featherstone, T.; Gomez, C.; Taillon-Miller, P.; Allende, C.C.; Allende, J.E. Cloning and chromosomal localization of the gene coding for human protein kinase CK1 (1994), FEBS Lett., 349, 307-312.
[Kusuda 1996] Kusuda, J.; Hidari, N.; Hirai, M.; Hashimoto, K. Sequence analysis of the cDNA for the human casein kinase I delta (CSNK1D) gene and its chromosomal localization (1996), Genomics, 32, 140-143.
[Kitabayashi 1997] Kitabayashi, A.N.; Kusuda, J.; Hirai, M.; Hashimoto, K. Cloning and chromosomal mapping of human casein kinase I gamma 2 (CSNK1G2) (1997), Genomics, 46, 133-137.
[Kusuda 2000] Kusuda, J.; Hirai, M.; Tanuma, R.; Hashimoto, K. Cloning, expression analysis and chromosome mapping of human casein kinase 1 gamma1 (CSNK1G1): identification of two types of cDNA encoding the kinase protein associated with heterologous carboxy-terminal sequences (2000), Cytogenet. Cell Genet., 90, 298-302.
[Kusuda 1998] Kusuda, J.; Hirai, M.; Toyoda, A.; Tanuma, R.; Hashimoto, K. Cloning and chromosome mapping of the human casein kinase I gamma3 gene (CSNK1G3) (1998), Cytogenet. Cell Genet., 83, 101-103.
[Devilat 1993] Devilat, I.; Carvallo, P. Structure and sequence of an intronless gene for human casein kinase II-alpha subunit (1993), FEBS Lett., 316, 114-118.
[Litchfield 1990] Litchfield, D.W.; Lozeman, F.J.; Piening, C.; Sommercorn, J.; Takio, K.; Walsh, K.A.; Krebs, E.G. Subunit structure of casein kinase II from bovine testis. Demonstration that the alpha and alpha' subunits are distinct polypeptides (1990), J. Biol. Chem., 265, 7638-7644.
[Lozeman 1990] Lozeman, F.J.; Litchfield, D.W.; Piening, C.; Takio, K.; Walsh, K.A.; Krebs, E.G. Isolation and characterization of human cDNA clones encoding the alpha and the alpha' subunits of casein kinase II (1990), Biochemistry, 29, 8436-8447.
[Meisner 1989] Meisner, H.; Heller-Harrison, R.; Buxton, J.; Czech, M.P. Molecular cloning of the human casein kinase II alpha subunit (1989), Biochemistry, 28, 4072-4076.
[ole-MoiYoi 1993] ole-MoiYoi, O.K.; Brown, W.C.; Iams, K.P.; Nayar, A.; Tsukamoto, T.; Macklin, M.D. Evidence for the induction of casein kinase II in bovine lymphocytes transformed by the intracellular protozoan parasite Theileria parva (1993), EMBO J., 12, 1621-1631.
[Allen 1998] Allen, K.M.; Gleeson, J.G.; Bagrodia, S.; Partington, M.W.; MacMillan, J.C.; Cerione, R.A.; Mulley, J.C.; Walsh, C.A. PAK3 mutation in nonsyndromic X-linked mental retardation (1998), Nat. Genet., 20, 25-30.
[Johnston 2000] Johnston, A.M.; Naselli, G.; Gonez, L.J.; Martin, R.M.; Harrison, L.C.; DeAizpurua, H.J. SPAK, a STE20/SPS1-related kinase that activates the p38 pathway (2000), Oncogene, 19, 4290-4297.
[Abo 1998] Abo, A.; Qu, J.; Cammarano, M.S.; Dan, C.; Fritsch, A.; Baud, V.; Belisle, B.; Minden, A. PAK4, a novel effector for Cdc42Hs, is implicated in the reorganization of the actin cytoskeleton and in the formation of filopodia (1998), EMBO J., 17, 6527-6540.
[Brown 1996] Brown, J.L.; Stowers, L.; Baer, M.; Trejo, J.; Coughlin, S.; Chant, J. Human Ste20 homologue hPAK1 links GTPases to the JNK MAP kinase pathway (1996), Curr. Biol., 6, 598-605.
[Sells 1997] Sells, M.A.; Knaus, U.G.; Bagrodia, S.; Ambrose, D.M.; Bokoch, G.M.; Chernoff, J. Human p21-activated kinase (Pak1) regulates actin organization in mammalian cells (1997), Curr. Biol., 7, 202-210.
[Benner 1995] Benner, G.E.; Dennis, P.B.; Masaracchia, R.A. Activation of an S6/H4 kinase (PAK 65) from human placenta by intramolecular and intermolecular autophosphorylation (1995), J. Biol. Chem., 270, 21121-21128.
[Martin 1995a] Martin, G.A.; Bollag, G.; McCormick, F.; Abo, A. A novel serine kinase activated by rac1/CDC42Hs-dependent autophosphorylation is related to PAK65 and STE20 (1995), EMBO J., 14, 1970-1978.
[Martin 1995b] Martin, G.A.; Bollag, G.; McCormick, F.; Abo, A. A novel serine kinase activated by rac1/CDC42Hs-dependent autophosphorylation is related to PAK65 and STE20 (1995), EMBO J., 14, 4385.
[Kojima 2001b] Kojima, T.; Zama, T.; Wada, K.; Onogi, H.; Hagiwara, M. Cloning of human PRP4 reveals interaction with Clk1 (2001), J. Biol. Chem., 276, 32247-32256.
[Grunau 2000] Grunau, C.; Hindermann, W.; Rosenthal, A. Large-scale methylation analysis of human genomic DNA reveals tissue-specific differences between the methylation profiles of genes and pseudogenes (2000), Hum. Mol. Genet., 9, 2651-2663.
[Nagase 1998] Nagase, T.; Ishikawa, K.; Miyajima, N.; Tanaka, A.; Kotani, H.; Nomura, N.; Ohara, O. Prediction of the coding sequences of unidentified human genes. IX. The complete sequences of 100 new cDNA clones from brain which can code for large proteins in vitro (1998), DNA Res., 5, 31-39.
[Gross 1997] Gross, T.; Lutzelberger, M.; Weigmann, H.; Klingenhoff, A.; Shenoy, S.; Kaufer, N.F. Functional analysis of the fission yeast Prp4 protein kinase involved in pre-mRNA splicing and isolation of a putative mammalian homologue (1997), Nucleic Acids Res., 25, 1028-1035.
[Wang 2001a] Wang, Y.; Hofmann, T.G.; Runkel, L.; Haaf, T.; Schaller, H.; Debatin, K.; Hug, H. Isolation and characterization of cDNAs for the protein kinase HIPK2 (2001), Biochim. Biophys. Acta, 1518, 168-172.
[Li 2000] Li, X.; Wang, Y.; Debatin, K.M.; Hug, H. The serine/threonine kinase HIPK2 interacts with TRADD, but not with CD95 or TNF-R1 in 293T cells (2000), Biochem. Biophys. Res. Commun., 277, 513-517.
[Biondi 2003] Biondi, R.M.; Nebreda, A.R. Signalling specificity of Ser/Thr protein kinases through docking-site-mediated interactions (2003), Biochem. J., 372, 1-13.
[Akita 2008] Akita, S.; Umezawa, N.; Kato, N.; Higuchi, T. Array-based fluorescence assay for serine/threonine kinases using specific chemical reaction (2008), Bioorg. Med. Chem., 16, 7788-7794.
[Yoo 2008] Yoo, J.H.; Yoo, J.H.; Choi, Y.J.; Kang, J.G.; Sun, Y.K.; Ki, C.S.; Lee, K.A.; Choi, J.R. A novel de novo mutation in the serine-threonine kinase STK11 gene in a Korean patient with Peutz-Jeghers syndrome (2008), BMC Med. genet., 9, 44.
[Ragan 2008] Ragan, T.J.; Ross, D.B.; Keshwani, M.M.; Harris, T.K. Expression, purification, and characterization of a structurally disordered and functional C-terminal autoinhibitory domain (AID) of the 70 kDa 40S ribosomal protein S6 kinase-1 (S6K1) (2008), Protein Expr. Purif., 57, 271-279.
[Greer 2014b] Greer, Y.; Westlake, C.; Gao, B.; Bharti, K.; Shiba, Y.; Xavier, C.; Pazour, G.; Yang, Y.; Rubin, J. Casein kinase 1delta functions at the centrosome and Golgi to promote ciliogenesis (2014), Mol. Biol. Cell, 25, 1629-1640 .
[Meng 2019] Meng, Z.; Böhm, T.; Xu, P.; Henne-Bruns, D.; Peifer, C.; Witt, L.; Knippschild, U.; Bischof, J. Kinase activity of casein kinase 1 delta (CK1delta) is modulated by protein kinase Calpha (PKCalpha) by site-specific phosphorylation within the kinase domain of CK1delta (2019), Biochim. Biophys. Acta Proteins Proteom., 1867, 710-721 .
[Karthikeyan 2017] Karthikeyan, C.; Jharia, P.; Waiker, D.; Nusbaum, A.; Amawi, H.; Kirwen, E.; Christman, R.; Arudra, S.; Meijer, L.; Tiwari, A.; Trivedi, P. N-(1H-Pyrazol-3-yl)quinazolin-4-amines as a novel class of casein kinase 1delta/epsion inhibitors synthesis, biological evaluation and molecular modeling studies (2017), Bioorg. Med. Chem. Lett., 27, 2663-2667 .
[Gocher 2017] Gocher, A.; Azabdaftari, G.; Euscher, L.; Dai, S.; Karacosta, L.; Franke, T.; Edelman, A. Akt activation by Ca2+/calmodulin-dependent protein kinase kinase 2 (CaMKK2) in ovarian cancer cells (2017), J. Biol. Chem., 292, 14188-14204 .
[Majumdar 2017] Majumdar, A.; Ahmad, F.; Sheikh, T.; Bhagat, R.; Pathak, P.; Joshi, S.; Seth, P.; Tandon, V.; Tripathi, M.; Saratchandra, P.; Sarkar, C.; Sen, E. miR-217-casein kinase-2 cross talk regulates ERK activation in ganglioglioma (2017), J. Mol. Med., 95, 1215-1226 .